# Dimethylaniline monooxygenase [N-oxide-forming] 3 (gene FMO3, UniProt Q8SPQ7, HMDBP14191); also called Dimethylaniline oxidase 3, Hepatic flavin-containing monooxygenase 3, Trimethylamine monooxygenase, FMO 3

Organism: Macaca mulatta
EC: 1.14.13.148, 1.14.13.32, 1.14.13.8
Specific function: Essential hepatic enzyme that catalyzes the oxygenation of a wide variety of nitrogen- and sulfur-containing compounds including drugs as well as dietary compounds. Plays an important role in the metabolism of trimethylamine (TMA), via the production of trimethylamine N-oxide (TMAO) metabolite. TMA is generated by the action of gut microbiota using dietary precursors such as choline, choline containing compounds, betaine or L-carnitine. By regulating TMAO concentration, FMO3 directly impacts both platelet responsiveness and rate of thrombus formation.
Domains: FMO-like (PF00743)

## Reactions
reaction R05623 (experimental data)
reaction R08266 (experimental data)

## Associated metabolites
S-Oxide

## Pathways
Drug metabolism - cytochrome P450 (map00982)

## Gene Ontology
Cellular component: endoplasmic reticulum membrane; integral to membrane
Molecular function: flavin adenine dinucleotide binding; NADP binding; N,N-dimethylaniline monooxygenase activity; trimethylamine monooxygenase activity

## References
PMID 11717182